Caption: Nuclear β‐catenin is the hallmark of canonical Wnt signaling. Diagram depicting two cells and an outline of the canonical Wnt signal transduction pathway. (a) In a cell that is not responding to extracellular Wnt signaling any cytoplasmic β‐catenin protein is proteolytically degraded. (b) In response to extracellular Wnt signaling, any cytoplasmic β‐catenin protein is stabilized and enters the nucleus to regulate Wnt target gene expression in a complex with DNA‐binding transcription factors. For a more detailed recent review of Wnt signaling mechanisms, consult Hoppler and Nakamura ()
Paper: Genome‐wide analysis of canonical Wnt target gene regulation in Xenopus tropicalis challenges β‐catenin paradigm. Yukio Nakamura, et al. Genesis. 2017 Jan;55(1-2):e22991. PMC5299483, F1
Pathway figure: Nuclear B‐catenin is the hallmark of canonical Wnt signaling
